Organism: Arabidopsis thaliana
Source: AraCyc PMN 17

Reactions in order:
1. stearoyl-CoA + malonyl-CoA + H+ => 3-oxoicosanoyl-CoA + CO2 + coenzyme A (EC 2.3.1.199)
   enzyme: 3-oxo-arachidoyl-CoA synthase, encoded by KCS1 (AT1G01120); evidence: PMID 10074711, 9263455, 9211877, 16765910. Note: The seeds of Arabidopsis thaliana contain approximately 28% (w/w of total fatty acids) of very-long-chain fatty acids (VLCFAs), and the most common of those is eicosenoate (20:1). VLCFAs are synthesized as acyl-CoAs by the endoplasmic reticulum-localized elongase multiprotein complex [PMID 9263455]. The so-called "condensing enzymes" are components of the elongase complex that catalyze the first reaction of the elongase cycle in which the two carbons that originate from malonyl-CoA are condensed to the growing acyl-CoA moiety [PMID 9211877]. Studies have shown that in yeast two different condensing enzymes participate in the elongase complex, each with different specificity for the length of the acyl moiety. In Arabidopsis thaliana there appear to be even more enzymes that fulfil this role. 20 putative genes encoding for such enzymes have been identified [PMID 16765910]. The KCS1 gene from Arabidopsis thaliana was expressed in yeast and its function as a fatty acid elongase condensing enzyme confirmed. In elongation assays performed in yeast microsomes KCS1 showed greatest activity toward C18:0-CoA and had some activity with 20:0, 22:0, and 24:0 substrates. The analysis of a KCS1 mutant demonstrated large decreases in C26 to C30 wax alcohols and aldehydes, showing involvement of the KCS1 gene in very long chain fatty acid and wax biosynthesis in vegetative tissues [PMID 10074711]. When the KCS1 gene was cloned with a His6 tag and purified, it was found that the purified enzyme was most active with 16:0, 16:1, 18:0, and 20:0, but had very little activity with 18:1 and acyl chains longer than C20. Taken together with the earlier findings, KCS1 likely catalyzes early elongation steps in wax biosynthesis [PMID 16765910].
   enzyme: 3-oxo-arachidoyl-CoA synthase, encoded by FAE1 (AT4G34520); evidence: PMID 11341960, 7734965, 9263455, 9211877, 16765910, 16449229, 12135493. Note: The seeds of Arabidopsis thaliana contain approximately 28% (w/w of total fatty acids) of very-long-chain fatty acids (VLCFAs), and the most common of those is eicosenoate (20:1). VLCFAs are synthesized as acyl-CoAs by the endoplasmic reticulum-localized elongase multiprotein complex [PMID 9263455]. The so-called "condensing enzymes" are components of the elongase complex that catalyze the first reaction of the elongase cycle in which the two carbons that originate from malonyl-CoA are condensed to the growing acyl-CoA moiety [PMID 9211877]. Studies have shown that in yeast two different condensing enzymes participate in the elongase complex, each with different specificity for the length of the acyl moiety. In Arabidopsis thaliana there appear to be even more enzymes that fulfil this role. 20 putative genes encoding for such enzymes have been identified [PMID 16765910]. The FAE1 gene from Arabidopsis thaliana encodes a seed-specific elongase condensing enzyme that acts in conjunction with the 3-keto and trans-2,3-enoyl reductases of the elongase system [PMID 16449229]. The enzyme was expressed in Saccharomyces cerevisiae as a His6-N-terminal fusion protein, solubilized, and purified to near homogeneity [PMID 12135493]. The enzyme is active on both saturated and mono-unsaturated acyl-CoAs of 16 and 18 carbons, but its preferred substrate is oleoyl-CoA (C18:1), resulting in the production of CPD-14291 (C20:1) at the end of the cycle ((13Z)-docosenoyl-CoA (C22:1) is a minor product) [PMID 9263455, 12135493, 16765910]. Even though FAE1 is not homologous to the G-15115 and G-15116 enzymes from yeast [PMID 7734965], expression of the Arabidopsis gene in yeat rescues the lethality of an G-15115/G-15116 yeast double mutant [PMID 16449229]. Introduction of FAE1 alone into tissues of Arabidopsis and tobacco where significant quantities of VLCFAs are not found naturally was sufficient for the production and accumulation of VLCFAs [PMID 9263455].
2. 3-oxoicosanoyl-CoA + NADPH + H+ => (3R)-3-hydroxy-arachidoyl-CoA + NADP+ (EC 1.1.1.330)
   enzyme: 3-oxo-arachidoyl-CoA reductase, encoded by KCR1 (AT1G67730); evidence: PMID 19439572. Note: Very-long-chain fatty acids (VLCFAs) are synthesized as acyl-CoAs by the endoplasmic reticulum-localized elongase multiprotein complex. The KCR1 gene from Arabidopsis thaliana col is a homolog of the IFA38 gene from the yeast Saccharomyces cerevisiae and encodes one of the elongase proteins - very-long-chain 3-oxoacyl-CoA reductase [PMID 19439572]. Complementation of the yeast IFA38 mutant by the Arabidopsis gene restored heterologous elongase activity similar to the native yeast gene [PMID 19439572]. Complete loss of KCR1 function results in embryo lethality. Suppressed KCR activity, obtained by RNA interference, results in a reduction of cuticular wax load and affects VLCFA composition of sphingolipids, seed triacylglycerols, and root glycerolipids [PMID 19439572].
3. (3R)-3-hydroxy-arachidoyl-CoA => (2E)-icos-2-enoyl-CoA + H2O (EC 4.2.1.134)
   enzyme: 3-hydroxy-arachidoyl-CoA dehydratase, encoded by PAS2 (AT5G10480); located in endoplasmic reticulum membrane; evidence: PMID 20145257, 18799749. Note: Very-long-chain fatty acids (VLCFAs) are synthesized as acyl-CoAs by the endoplasmic reticulum-localized elongase multiprotein complex. The PAS2 gene from Arabidopsis thaliana col is a homolog of the PHS1 gene from the yeast Saccharomyces cerevisiae and encodes one of the elongase proteins - very-long-chain 3-hydroxyacyl-CoA dehydratase. Very-long-chain fatty acids are involved in developmental patterning in Arabidopsis [PMID 20145257]. Complete loss of PAS2 is embryo lethal. However, PAS2 mutants that have leaky alleles (that still produce a small amount of wild-type protein) accumulate 3-hydroxy-acyl-CoA intermediates and suffer from developmental defects [PMID 18799749]. The mutants were characterized by a general reduction of VLCFA pools in seed storage triacylglycerols, cuticular waxes, and complex sphingolipids. Expression of yeast PHS1 in the mutant complemented the developmental defects and prevented the accumulation of long chain bases [PMID 18799749]. Conversely, expression of the PAS2 protein in PHS1 yeast mutant eliminated the cytokinesis defects and sphingolipid long chain base overaccumulation that are typical to that mutant [PMID 18799749]. PAS2 is associated in the endoplasmic reticulum with the enoyl-CoA reductase CER10, the fourth enzyme of the elongase complex.
4. (2E)-icos-2-enoyl-CoA + NADPH + H+ => arachidoyl-CoA + NADP+ (EC 1.3.1.93)
   enzyme: trans-arachidon-2-enoyl-CoA reductase, encoded by CER10 (AT3G55360); evidence: PMID 15829606, 14673020. Note: Very-long-chain fatty acids (VLCFAs) are synthesized as acyl-CoAs by the endoplasmic reticulum-localized elongase multiprotein complex. The CER10 gene from Arabidopsis thaliana is a homolog of the G-15113 gene from the yeast Saccharomyces cerevisiae and encodes one of the elongase proteins - very-long-chain enoyl-CoA reductase. Heterologous expression of the Arabidopsis gene in yeast resulted in complementation of the temperature-sensitive phenotype of the yeast G-15113 mutant [PMID 14673020]. The Arabidopsis protein was even shown to interact physically with the Elo2p and Elo3p components of the yeast elongase complex [PMID 14673020]. Analysis of CER10 mutants indicated that the enzyme is required for VLCFAs biosynthesis in the plant. Absence of the enzyme activity resulted in a reduction in the synthesis of all the VLCFA containing lipids, including cuticular waxes, seed triacylglycerols, and sphingolipids [PMID 15829606]. Disruptions in the CER10 gene have profound effects on shoot growth and morphogenesis, largely as a result of the defect in sphingolipids synthesis [PMID 15829606].
5. arachidoyl-CoA + malonyl-CoA + H+ => 3-oxobehenoyl-CoA + CO2 + coenzyme A (EC 2.3.1.199)
   enzyme: 3-oxo-behenyl-CoA synthase, encoded by KCS1 (AT1G01120); evidence: PMID 10074711, 9263455, 9211877, 16765910. Note: The seeds of Arabidopsis thaliana contain approximately 28% (w/w of total fatty acids) of very-long-chain fatty acids (VLCFAs), and the most common of those is eicosenoate (20:1). VLCFAs are synthesized as acyl-CoAs by the endoplasmic reticulum-localized elongase multiprotein complex [PMID 9263455]. The so-called "condensing enzymes" are components of the elongase complex that catalyze the first reaction of the elongase cycle in which the two carbons that originate from malonyl-CoA are condensed to the growing acyl-CoA moiety [PMID 9211877]. Studies have shown that in yeast two different condensing enzymes participate in the elongase complex, each with different specificity for the length of the acyl moiety. In Arabidopsis thaliana there appear to be even more enzymes that fulfil this role. 20 putative genes encoding for such enzymes have been identified [PMID 16765910]. The KCS1 gene from Arabidopsis thaliana was expressed in yeast and its function as a fatty acid elongase condensing enzyme confirmed. In elongation assays performed in yeast microsomes KCS1 showed greatest activity toward C18:0-CoA and had some activity with 20:0, 22:0, and 24:0 substrates. The analysis of a KCS1 mutant demonstrated large decreases in C26 to C30 wax alcohols and aldehydes, showing involvement of the KCS1 gene in very long chain fatty acid and wax biosynthesis in vegetative tissues [PMID 10074711]. When the KCS1 gene was cloned with a His6 tag and purified, it was found that the purified enzyme was most active with 16:0, 16:1, 18:0, and 20:0, but had very little activity with 18:1 and acyl chains longer than C20. Taken together with the earlier findings, KCS1 likely catalyzes early elongation steps in wax biosynthesis [PMID 16765910].
6. 3-oxobehenoyl-CoA + NADPH + H+ => (3R)-3-hydroxybehenoyl-CoA + NADP+ (EC 1.1.1.330)
   enzyme: 3-oxo-behenoyl-CoA reductase, encoded by KCR1 (AT1G67730); evidence: PMID 19439572. Note: Very-long-chain fatty acids (VLCFAs) are synthesized as acyl-CoAs by the endoplasmic reticulum-localized elongase multiprotein complex. The KCR1 gene from Arabidopsis thaliana col is a homolog of the IFA38 gene from the yeast Saccharomyces cerevisiae and encodes one of the elongase proteins - very-long-chain 3-oxoacyl-CoA reductase [PMID 19439572]. Complementation of the yeast IFA38 mutant by the Arabidopsis gene restored heterologous elongase activity similar to the native yeast gene [PMID 19439572]. Complete loss of KCR1 function results in embryo lethality. Suppressed KCR activity, obtained by RNA interference, results in a reduction of cuticular wax load and affects VLCFA composition of sphingolipids, seed triacylglycerols, and root glycerolipids [PMID 19439572].
7. (3R)-3-hydroxybehenoyl-CoA => trans-docos-2-enoyl-CoA + H2O (EC 4.2.1.134)
   enzyme: 3-hydroxy-behenoyl-CoA dehydratase, encoded by PAS2 (AT5G10480); located in endoplasmic reticulum membrane; evidence: PMID 20145257, 18799749. Note: Very-long-chain fatty acids (VLCFAs) are synthesized as acyl-CoAs by the endoplasmic reticulum-localized elongase multiprotein complex. The PAS2 gene from Arabidopsis thaliana col is a homolog of the PHS1 gene from the yeast Saccharomyces cerevisiae and encodes one of the elongase proteins - very-long-chain 3-hydroxyacyl-CoA dehydratase. Very-long-chain fatty acids are involved in developmental patterning in Arabidopsis [PMID 20145257]. Complete loss of PAS2 is embryo lethal. However, PAS2 mutants that have leaky alleles (that still produce a small amount of wild-type protein) accumulate 3-hydroxy-acyl-CoA intermediates and suffer from developmental defects [PMID 18799749]. The mutants were characterized by a general reduction of VLCFA pools in seed storage triacylglycerols, cuticular waxes, and complex sphingolipids. Expression of yeast PHS1 in the mutant complemented the developmental defects and prevented the accumulation of long chain bases [PMID 18799749]. Conversely, expression of the PAS2 protein in PHS1 yeast mutant eliminated the cytokinesis defects and sphingolipid long chain base overaccumulation that are typical to that mutant [PMID 18799749]. PAS2 is associated in the endoplasmic reticulum with the enoyl-CoA reductase CER10, the fourth enzyme of the elongase complex.
8. trans-docos-2-enoyl-CoA + NADPH + H+ => docosanoyl-CoA + NADP+ (EC 1.3.1.93)
   enzyme: trans-docosan-2-enoyl-CoA reductase, encoded by CER10 (AT3G55360); evidence: PMID 15829606, 14673020. Note: Very-long-chain fatty acids (VLCFAs) are synthesized as acyl-CoAs by the endoplasmic reticulum-localized elongase multiprotein complex. The CER10 gene from Arabidopsis thaliana is a homolog of the G-15113 gene from the yeast Saccharomyces cerevisiae and encodes one of the elongase proteins - very-long-chain enoyl-CoA reductase. Heterologous expression of the Arabidopsis gene in yeast resulted in complementation of the temperature-sensitive phenotype of the yeast G-15113 mutant [PMID 14673020]. The Arabidopsis protein was even shown to interact physically with the Elo2p and Elo3p components of the yeast elongase complex [PMID 14673020]. Analysis of CER10 mutants indicated that the enzyme is required for VLCFAs biosynthesis in the plant. Absence of the enzyme activity resulted in a reduction in the synthesis of all the VLCFA containing lipids, including cuticular waxes, seed triacylglycerols, and sphingolipids [PMID 15829606]. Disruptions in the CER10 gene have profound effects on shoot growth and morphogenesis, largely as a result of the defect in sphingolipids synthesis [PMID 15829606].
9. docosanoyl-CoA + malonyl-CoA + H+ => 3-oxolignoceroyl-CoA + CO2 + coenzyme A (EC 2.3.1.199)
   no enzyme is linked to this step in the database
10. 3-oxolignoceroyl-CoA + NADPH + H+ => (3R)-3-hydroxylignoceroyl-CoA + NADP+ (EC 1.1.1.330)
   enzyme: 3-oxo-lignoceroyl-CoA reductase, encoded by KCR1 (AT1G67730); evidence: PMID 19439572. Note: Very-long-chain fatty acids (VLCFAs) are synthesized as acyl-CoAs by the endoplasmic reticulum-localized elongase multiprotein complex. The KCR1 gene from Arabidopsis thaliana col is a homolog of the IFA38 gene from the yeast Saccharomyces cerevisiae and encodes one of the elongase proteins - very-long-chain 3-oxoacyl-CoA reductase [PMID 19439572]. Complementation of the yeast IFA38 mutant by the Arabidopsis gene restored heterologous elongase activity similar to the native yeast gene [PMID 19439572]. Complete loss of KCR1 function results in embryo lethality. Suppressed KCR activity, obtained by RNA interference, results in a reduction of cuticular wax load and affects VLCFA composition of sphingolipids, seed triacylglycerols, and root glycerolipids [PMID 19439572].
11. (3R)-3-hydroxylignoceroyl-CoA => trans-lignocer-2-enoyl-CoA + H2O (EC 4.2.1.134)
   enzyme: 3-hydroxy-lignoceroyl-CoA dehydratase, encoded by PAS2 (AT5G10480); located in endoplasmic reticulum membrane; evidence: PMID 20145257, 18799749. Note: Very-long-chain fatty acids (VLCFAs) are synthesized as acyl-CoAs by the endoplasmic reticulum-localized elongase multiprotein complex. The PAS2 gene from Arabidopsis thaliana col is a homolog of the PHS1 gene from the yeast Saccharomyces cerevisiae and encodes one of the elongase proteins - very-long-chain 3-hydroxyacyl-CoA dehydratase. Very-long-chain fatty acids are involved in developmental patterning in Arabidopsis [PMID 20145257]. Complete loss of PAS2 is embryo lethal. However, PAS2 mutants that have leaky alleles (that still produce a small amount of wild-type protein) accumulate 3-hydroxy-acyl-CoA intermediates and suffer from developmental defects [PMID 18799749]. The mutants were characterized by a general reduction of VLCFA pools in seed storage triacylglycerols, cuticular waxes, and complex sphingolipids. Expression of yeast PHS1 in the mutant complemented the developmental defects and prevented the accumulation of long chain bases [PMID 18799749]. Conversely, expression of the PAS2 protein in PHS1 yeast mutant eliminated the cytokinesis defects and sphingolipid long chain base overaccumulation that are typical to that mutant [PMID 18799749]. PAS2 is associated in the endoplasmic reticulum with the enoyl-CoA reductase CER10, the fourth enzyme of the elongase complex.
12. trans-lignocer-2-enoyl-CoA + NADPH + H+ => lignoceroyl-CoA + NADP+ (EC 1.3.1.93)
   enzyme: trans-lignocero-2-enoyl-CoA reductase, encoded by CER10 (AT3G55360); evidence: PMID 15829606, 14673020. Note: Very-long-chain fatty acids (VLCFAs) are synthesized as acyl-CoAs by the endoplasmic reticulum-localized elongase multiprotein complex. The CER10 gene from Arabidopsis thaliana is a homolog of the G-15113 gene from the yeast Saccharomyces cerevisiae and encodes one of the elongase proteins - very-long-chain enoyl-CoA reductase. Heterologous expression of the Arabidopsis gene in yeast resulted in complementation of the temperature-sensitive phenotype of the yeast G-15113 mutant [PMID 14673020]. The Arabidopsis protein was even shown to interact physically with the Elo2p and Elo3p components of the yeast elongase complex [PMID 14673020]. Analysis of CER10 mutants indicated that the enzyme is required for VLCFAs biosynthesis in the plant. Absence of the enzyme activity resulted in a reduction in the synthesis of all the VLCFA containing lipids, including cuticular waxes, seed triacylglycerols, and sphingolipids [PMID 15829606]. Disruptions in the CER10 gene have profound effects on shoot growth and morphogenesis, largely as a result of the defect in sphingolipids synthesis [PMID 15829606].
13. lignoceroyl-CoA + malonyl-CoA + H+ => 3-oxocerotoyl-CoA + CO2 + coenzyme A (EC 2.3.1.199)
   enzyme: 3-oxo-cerotoyl-CoA synthase, encoded by CER6 (AT1G68530); evidence: PMID 11041893, 10330468, 9263455, 9211877, 16765910, 22284369, 12177469. Note: The seeds of Arabidopsis thaliana contain approximately 28% (w/w of total fatty acids) of very-long-chain fatty acids (VLCFAs), and the most common of those is eicosenoate (20:1). VLCFAs are synthesized as acyl-CoAs by the endoplasmic reticulum-localized elongase multiprotein complex [PMID 9263455]. The so-called "condensing enzymes" are components of the elongase complex that catalyze the first reaction of the elongase cycle in which the two carbons that originate from malonyl-CoA are condensed to the growing acyl-CoA moiety [PMID 9211877]. Studies have shown that in yeast two different condensing enzymes participate in the elongase complex, each with different specificity for the length of the acyl moiety. In Arabidopsis thaliana there appear to be even more enzymes that fulfil this role. 20 putative genes encoding for such enzymes have been identified [PMID 16765910]. The CER6 gene from Arabidopsis thaliana appears to be involved in the production of C26 and longer VLCFAs for epicuticular waxes. Suppression of the gene in transgenic Arabidopsis plants nearly abolished stem wax accumulation, and resulted in conditional male sterility (the loss of pollen coat lipids can disrupt interactions with the stigma, inhibiting pollen hydration and causing sterility). In addition, the predominant VLCFA wax components found in the mutants were only 24 carbon long, while those found in natural waxes are up to 34 carbons in length, suggesting that CER6 is required for elongation of C24 VLCFAs [PMID 10330468]. Thus, CER6 is believed to be the major condensing enzyme for stem wax and pollen coat lipid biosynthesis. The initial observations were confirmed by expression of the Arabidopsis CER6 gene in S. cerevisiae mutants lacking the indigenous long-chain 3-ketoacyl-CoA synthases. VLCFAs analysis of the complemented mutants detected only C24, C26 and C28 acids [PMID 22284369]. The CER6 gene has been cloned and sequenced, and used for complementation of the original Arabidopsis mutants [PMID 11041893]. CER6 is highly transcribed throughout development, exclusively in the epidermal cells. Light is essential for CER6 transcription, and osmotic stress and the presence of abscisic acid enhance CER6 transcript accumulation [PMID 12177469].
14. 3-oxocerotoyl-CoA + NADPH + H+ => (3R)-3-hydroxycerotoyl-CoA + NADP+ (EC 1.1.1.330)
   enzyme: 3-oxo-cerotoyl-CoA reductase, encoded by KCR1 (AT1G67730); evidence: PMID 19439572. Note: Very-long-chain fatty acids (VLCFAs) are synthesized as acyl-CoAs by the endoplasmic reticulum-localized elongase multiprotein complex. The KCR1 gene from Arabidopsis thaliana col is a homolog of the IFA38 gene from the yeast Saccharomyces cerevisiae and encodes one of the elongase proteins - very-long-chain 3-oxoacyl-CoA reductase [PMID 19439572]. Complementation of the yeast IFA38 mutant by the Arabidopsis gene restored heterologous elongase activity similar to the native yeast gene [PMID 19439572]. Complete loss of KCR1 function results in embryo lethality. Suppressed KCR activity, obtained by RNA interference, results in a reduction of cuticular wax load and affects VLCFA composition of sphingolipids, seed triacylglycerols, and root glycerolipids [PMID 19439572].
15. (3R)-3-hydroxycerotoyl-CoA => trans-cerot-2-enoyl-CoA + H2O (EC 4.2.1.134)
   enzyme: 3-hydroxy-cerotoyl-CoA dehydratase, encoded by PAS2 (AT5G10480); located in endoplasmic reticulum membrane; evidence: PMID 20145257, 18799749. Note: Very-long-chain fatty acids (VLCFAs) are synthesized as acyl-CoAs by the endoplasmic reticulum-localized elongase multiprotein complex. The PAS2 gene from Arabidopsis thaliana col is a homolog of the PHS1 gene from the yeast Saccharomyces cerevisiae and encodes one of the elongase proteins - very-long-chain 3-hydroxyacyl-CoA dehydratase. Very-long-chain fatty acids are involved in developmental patterning in Arabidopsis [PMID 20145257]. Complete loss of PAS2 is embryo lethal. However, PAS2 mutants that have leaky alleles (that still produce a small amount of wild-type protein) accumulate 3-hydroxy-acyl-CoA intermediates and suffer from developmental defects [PMID 18799749]. The mutants were characterized by a general reduction of VLCFA pools in seed storage triacylglycerols, cuticular waxes, and complex sphingolipids. Expression of yeast PHS1 in the mutant complemented the developmental defects and prevented the accumulation of long chain bases [PMID 18799749]. Conversely, expression of the PAS2 protein in PHS1 yeast mutant eliminated the cytokinesis defects and sphingolipid long chain base overaccumulation that are typical to that mutant [PMID 18799749]. PAS2 is associated in the endoplasmic reticulum with the enoyl-CoA reductase CER10, the fourth enzyme of the elongase complex.
16. trans-cerot-2-enoyl-CoA + NADPH + H+ => cerotoyl-CoA + NADP+ (EC 1.3.1.93)
   enzyme: trans-cerot-2-enoyl-CoA reductase, encoded by CER10 (AT3G55360); evidence: PMID 15829606, 14673020. Note: Very-long-chain fatty acids (VLCFAs) are synthesized as acyl-CoAs by the endoplasmic reticulum-localized elongase multiprotein complex. The CER10 gene from Arabidopsis thaliana is a homolog of the G-15113 gene from the yeast Saccharomyces cerevisiae and encodes one of the elongase proteins - very-long-chain enoyl-CoA reductase. Heterologous expression of the Arabidopsis gene in yeast resulted in complementation of the temperature-sensitive phenotype of the yeast G-15113 mutant [PMID 14673020]. The Arabidopsis protein was even shown to interact physically with the Elo2p and Elo3p components of the yeast elongase complex [PMID 14673020]. Analysis of CER10 mutants indicated that the enzyme is required for VLCFAs biosynthesis in the plant. Absence of the enzyme activity resulted in a reduction in the synthesis of all the VLCFA containing lipids, including cuticular waxes, seed triacylglycerols, and sphingolipids [PMID 15829606]. Disruptions in the CER10 gene have profound effects on shoot growth and morphogenesis, largely as a result of the defect in sphingolipids synthesis [PMID 15829606].

Genes (27): KCS1, KCS18, KCR1, PAS2, CER10, KCS6, KCS5, KCR2, AT4G11410, AT4G23420, AT4G24050, AT2G37540, Tic32-IVa, AT5G02540, AT5G50130, AT1G64590, RAN2, RAN3, RAN-1, AIM1, MFP2, SCP2, AT5G60335, ECH2, AT5G59770, AT3G45770, KCS11

This is the pathway very long chain fatty acid biosynthesis II

Identifier: PWY-7036
Pathway class: Fatty Acid Biosynthesis
Linked pathways: stearoyl-CoA -> stearate biosynthesis II (bacteria and plants)
References: PMID 16950653, 14581464, 16730802, 16980694, 10907783, 11341960, 11113186, 16564093

Summary:
Supporting evidence for this pathway in Arabidopsis thaliana col: This pathway is on the list of Accept-If-Predicted Pathways (AIPP) generated for the COMET project, which includes pathways that are present widely throughout the plant kingdom. The AIPP list contains pathways that are automatically accepted if they are predicted for any plant species database. However, AIPP pathways are not automatically imported into databases if they are not predicted by the Pathologic program. Summary from MetaCyc: General Background Fatty acids are carboxylic acids with a long unbranched aliphatic tail. Even though fatty acids derived from natural fats and oils are usually at least 8 carbon atoms long, carboxylic acids as short as butanoate (4 carbon atoms) are considered to be fatty acids. Fatty acids are often classified into four groups by their lengths: Short-chain fatty acids (SCFA) are fatty acids with aliphatic tails of fewer than six carbons. Medium-chain fatty acids (MCFA) are fatty acids with aliphatic tails of 6-12 carbons. Long-chain fatty acids (LCFA) are fatty acids with aliphatic tails of 13-21 carbons. Very-long-chain fatty acids (VLCFA) are fatty acids with aliphatic tails of 22 carbons or longer. Very-long-chain fatty acids are components of eukaryotic cells and are involved in many different physiological functions in different organisms. They are abundant in some tissues, for example as constituents of myelin in the brain or of storage triacylglycerols in plant seeds, and are components of plant cuticular waxes [PMID 14581464] (see cuticular wax biosynthesis), of sphingolipids [PMID 16730802], and of the lipid barrier of the skin. They are also involved in the pathways for protein trafficking and for the synthesis of the glycosylphostphatidylinositol (GPI) lipid anchor [PMID 16980694]. About This Pathway VLCFAs are synthesized in eukaryotes in the endoplasmic reticulum (ER) by a membrane-bound enzyme complex known as the elongase [PMID 10907783]. This complex catalyzes the sequential additions of C2 moieties from malonyl-CoA to preformed C18 acyl groups derived from the de novo fatty acid biosynthesis pathway. Each elongation cycle is composed of 4 reactions: condensation of a long-chain acyl-CoA and malonyl-CoA to form a 3-oxoacyl-CoA, reduction to a 3-hydroxyacyl-CoA, dehydration to a trans-2-enoyl-CoA, and a final reduction to yield a chain-elongated fatty acyl-CoA [PMID 16950653, 16564093]. While the reactions catalyzed by the elongase are similar to those of de novo fatty acid biosynthesis (see palmitate biosynthesis (cytoplasm) and palmitate biosynthesis II (type II fatty acid synthase)), there are several differences between the elongase complex and the fatty acid synthase (FAS) complex. In animals and yeast all of the functions of FAS are present in either one (mammals) or two (yeast) large multidomain subunits (see human fatty acid synthase and yeast fatty acid synthase). The elongase, on the other hand, is composed of four enzymes that catalyze independent reactions, similarly to the bacterial/plants FAS systems. In addition, the elongase always utilizes malonyl-CoA as the C2 donor unit, while FAS uses either malonyl-CoA (in yeast and animals) or malonyl-[acp] in bacteria and plants. The elongase accepts long-chain fatty acids [usually palmitate (C16) or stearate (C18)] made by the cytosolic fatty acid synthase complex, and produces arachidate (C20), behenate (C22), lignocerate (C24), cerotate (26) or even longer acids. The four enzymes that form the elongase complex are very-long-chain 3-oxoacyl-CoA synthase or condensing enzyme [PMID 11341960], very-long-chain 3-oxoacyl-CoA reductase, very-long-chain 3-hydroxyacyl-CoA dehydratase and very-long-chain enoyl-CoA reductase. While only one enzyme catalyzes each of the last three reactions of the cycle (respectively), the first step (the condensation of the 2 carbons from malonyl-CoA to the nascent acyl-CoA) is catalyzed by several different enzymes that differ from each other in their preference towards substrates with different lengths and degrees of desaturation. These enzymes, which are also the rate-limiting step in the cycle, thus determine the length of the final acyl-CoA produced by the complex they participate in [PMID 11113186]. In yeast the YCR034W and G3O-14 genes encode condensing enzymes that participate in the elongase complex. In mammals there are seven distinct "elongase for very long fatty acids" (ELOVL) subtypes. The human enzymes are encoded by the HS00873, ENSG00000096256, HS04346, HS04216, HS00335, HS10142, and HS09036 genes [PMID 16564093].
